Class: ligand-gated ion channel

Ligands:
(±)-cis-2-CAMP (agonist, full agonist, selective; human)
5-Me-IAA (agonist, full agonist, selective; human)
isoguvacine (agonist, partial agonist, non-selective; human)
muscimol (agonist, partial agonist, non-selective; human)
cis-3-ACPBPA (antagonist, selective; human)
trans-3-ACPBPA (antagonist, selective; human)
TPMPA (antagonist, selective; human)
aza-THIP (antagonist, selective; human)
gaboxadol (antagonist, non-selective; human; PMID 14604650)
isonipecotic acid (antagonist, non-selective; human)
piperidine-4-sulphonic acid (antagonist, non-selective; human)
TBPS (channel blocker, non-selective; human)
picrotoxin (channel blocker, non-selective; human)

Target: GABAA receptor ρ3 subunit
Family: GABAA receptors
Genes: human GABRR3; mouse Gabrr3; rat Gabrr3